Pathway figure: Inhibition of ribonuclease L (RNase L) activation by picornavirus proteins
Paper: Diverse Strategies Used by Picornaviruses to Escape Host RNA Decay Pathways. Wendy Ullmer, et al. Viruses. 2016 Dec;8(12):335. PMC5192396, Figure 2
Candidate Homo sapiens genes, from OCR of the figure and alias matching: RNASEL, MAVS, IRF3, IRF7, G3BP2, G3BP1

Caption: Inhibition of ribonuclease L (RNase L) activation by picornavirus proteins. RNase L is an effector molecule of the innate immune response. In its active form, RNase L endonucleolytically cleaves viral RNA (vRNA). Several picornaviruses have been shown to inhibit RNase L directly through binding of a viral inhibitor to RNase L or up-regulation of the cellular RNase L inhibitor, RLI/ABCE. Picornaviruses also indirectly prevent activation of RNase L through extensive disruption of pathways that contribute to the innate immune response. The signaling cascade that is initiated by MDA5 following detection of viral double-stranded RNA is disrupted at multiple steps during infection, which prevents expression of interferon (IFN)-induced genes and activation of RNase L. Additionally, the disassembly of stress granules (SGs) during infection inhibits SG-mediated enhancement of the innate immune response. Simplified pathways are depicted here, highlighting points in the pathway that are inhibited by specific picornaviruses and the viral protein responsible (“?” indicates that the viral protein responsible is unknown). PV, poliovirus; CVA16, coxsackievirus A16; CVB3, coxsackievirus B3; EV71, enterovirus 71; Echo 1, echovirus type 1; HRV1a, human rhinovirus 1a; EMCV, encephalomyocarditis virus; Mengo, mengovirus (a strain of EMCV); TMEV, Theiler’s murine encephalomyelitis virus; SAFV, Saffold virus; HAV, hepatitis A virus; FMDV, foot-and-mouth disease virus.
